MNXR168741: reaction in the MetaNetX namespace

Reaction: [ribosomal protein S23]-L-proline + 2-oxoglutarate + O2 = [ribosomal protein S23]-trans-3-hydroxy-L-proline + CO2 + succinate
Not balanced or not checked.
Compounds:
- [ribosomal protein S23]-L-proline (MNXM1090301; rheaG:11355)
- 2-oxoglutarate (MNXM1368744; chebi:16810), C5H4O5, charge -2, SMILES O=C([O-])CCC(=O)C(=O)[O-]
- O2 (MNXM735438; chebi:15379), O2, charge 0, SMILES O=O
- [ribosomal protein S23]-trans-3-hydroxy-L-proline (MNXM1090302; rheaG:11356)
- CO2 (MNXM13; chebi:16526), CO2, charge 0, SMILES O=C=O
- succinate (MNXM25; chebi:30031), C4H4O4, charge -2, SMILES O=C([O-])CCC(=O)[O-]

The same reaction in each source database:
- Rhea 45792: [ribosomal protein S23]-L-proline + 2-oxoglutarate + O2 = [ribosomal protein S23]-trans-3-hydroxy-L-proline + succinate + CO2
